GADD45G (growth arrest and DNA-damage-inducible, gamma)
Signalling relations curated in SPIKE. Organism: Homo sapiens.

Member of: GADD45s (family)
Upstream: VDR activates (+) GADD45G [Flores 2010, PMID 20739400]
Interacts with: PTN (IP) [PMID 15383276, 16713569]; PTPRK (IP) [PMID 15383276, 16713569]; PPARG (IP) [PMID 10872826, 16713569]; PPARA (IP) [PMID 16189514]; PPARD (IP) [PMID 16189514]; MAP2K6 (Y2H) [PMID 17145710]; LUC7L (IP) [PMID 15383276, 16713569]; PLEKHM1 (IP) [PMID 16713569]; MED31 (IP) [PMID 15383276, 16713569]; RXRA (IP) [PMID 16713569]; RARA [PMID 10872826]; UTP14A (IP) [PMID 15383276, 16713569]; KAT5 (IP) [PMID 15383276, 16713569]; CDKN1A (IP) [PMID 16189514]; CDK1 (IP) [PMID 16713569]; GADD45GIP1 [PMID 12716909]; RIF1 (Y2H) [PMID 15383276]; ERCC5 (IP) [PMID 16713569]; MAP3K4 (Y2H) [PMID 17145710]; PIAS4 (IP) [PMID 15383276, 16713569]; EEF1A1 (IP) [PMID 15383276, 16713569]; EEF1G (IP) [PMID 15383276, 16713569]; LUC7L2 (IP) [PMID 15383276, 16713569]; TSNAX (IP) [PMID 16189514]; PCNA (IP) [PMID 10828065, 16713569]
Interacts with: GADD45A (IP) [PMID 16189514]; RWDD2B (IP) [PMID 16189514]; ESR1 (IP) [PMID 16713569]; LRIF1 (Y2H) [PMID 15383276]; CEP126 (Y2H) [PMID 17145710]; CCR5 (Y2H) [PMID 17145710]; GDF9 (IP) [PMID 15383276, 16713569]